MNXR206281: reaction in the MetaNetX namespace

Reaction: PC(16:1(9E)/0:0) [side 1] = PC(16:1(9E)/0:0) [side 2]
Mass and charge balanced. Transport between compartments.

The same reaction in each source database:
- VMH PCHOLPALME-HSt1e: 1-Palmitoleoylglycerophosphocholine (Delta 9) [extracellular] => 1-Palmitoleoylglycerophosphocholine (Delta 9) [cytosol]
